AMP biosynthesis via de novo pathway in Klebsiella variicola (strain 342) (Klebsiella pneumoniae)

Class: Purine metabolism

Sub-pathway: AMP from IMP
Step 1 of 2: Adenylosuccinate synthetase, gene purA (KPK_5091), UniProt B5Y325, EC 6.3.4.4
  IMP + L-aspartate + GTP = N(6)-(1,2-dicarboxyethyl)-AMP + GDP + phosphate + 2 H(+) [RHEA:15753]
  Cofactors: Mg(2+)
  Location: Cytoplasm
  Evidence for the pathway: by sequence model
